MCM3: pathway-derived functional interactions
Reactome functional interaction network. Organism: Homo sapiens.

- MCM3 acts on [activation] POLA1, POLA2, POLE, POLE2, POLE3, POLE4, PRIM1, PRIM2.
- MCM3 is acted on by [catalysis, same complex, shared input] CDC7, CDK2, DBF4.
- MCM3 is acted on by [catalysis] ATR, ATRIP.
- MCM3 is acted on by [expression control] E2F1.
- MCM3 is functionally linked, without direction, to [same complex, shared input] CDC45, CDC6, CDT1, CLSPN, GINS1, GINS2, GINS3, GINS4, MCM10, MCM2, MCM4, MCM5, MCM6, MCM7, ORC1, ORC2, ORC3, ORC4, ORC5, ORC6, RPA1, RPA2, RPA3, RPA4.
- MCM3 is functionally linked, without direction, to [same complex] MCM8.